A compound

Reactions:
* Formate + Oxidized hydrogenase <=> CO2 + this compound (R09481, EC 1.17.98.4)

This compound is Reduced hydrogenase.
KEGG compound C22336

Comment:
* Generic compound in reaction hierarchy

Cross-references:
* PubChem: 497619696
